CSRP3 mutation
KEGG variant 8048v1, Homo sapiens
Type: Loss of function
Gene: CSRP3  cysteine and glycine-rich protein 3 isoform 1

## Variations
* mutations; OmimVar: 600824

## Networks
* Cytoskeleton in muscle cells (nt06539)

## Diseases
* Hypertrophic cardiomyopathy (H00292)
* Dilated cardiomyopathy (H00294)

## References
* Mohapatra B et al. Mutations in the muscle LIM protein and alpha-actinin-2 genes in dilated cardiomyopathy and endocardial fibroelastosis. Mol Genet Metab 80:207-15 (2003) doi:10.1016/s1096-7192(03)00142-2
* Geier C et al. Mutations in the human muscle LIM protein gene in families with hypertrophic cardiomyopathy. Circulation 107:1390-5 (2003) doi:10.1161/01.cir.0000056522.82563.5f
